EC 2.2.1.13: apulose-4-phosphate transketolase (BRENDA)
MetaCyc pathways: D-apiose degradation I

Carter, M.; Zhang, X.; Huang, H.; Bouvier, J.; Francisco, B.; Vetting, M.; Al-Obaidi, N.; Bonanno, J.; Ghosh, A.; Zallot, R.; Andersen, H.; Almo, S.; Gerlt, J. Functional assignment of multiple catabolic pathways for D-apiose article (2018), Nat. Chem. Biol., 14, 696-705 .
Organisms: Actinobacillus succinogenes, Actinobacillus succinogenes ATCC 55618, Phocaeicola vulgatus, Phocaeicola vulgatus ATCC 8482
Protein: aptB (A6VKQ3), aptA (A6VKQ4) (A6VKQ3: subunit B, A6VKQ4: subunit A) [Actinobacillus succinogenes, Actinobacillus succinogenes ATCC 55618]; aptB (A6KXB3), aptA (A6KXB4) (A6KXB3: subunit B, A6KXB4: subunit A) [Phocaeicola vulgatus, Phocaeicola vulgatus ATCC 8482]
Natural substrates and products: apulose 4-phosphate + D-glyceraldehyde 3-phosphate -> D-xylulose 5-phosphate + glycerone phosphate (the enzyme is involved in a catabolic pathway for D-apiose) [Actinobacillus succinogenes, Phocaeicola vulgatus, Phocaeicola vulgatus ATCC 8482, Actinobacillus succinogenes ATCC 55618]
Substrates and products: apulose 4-phosphate + D-glyceraldehyde 3-phosphate -> D-xylulose 5-phosphate + glycerone phosphate (apulose i..e. 1,3,4-trihydroxy-3-(hydroxymethyl)butan-2-one) [Actinobacillus succinogenes, Phocaeicola vulgatus, Phocaeicola vulgatus ATCC 8482, Actinobacillus succinogenes ATCC 55618]
Function: metabolism (the enzyme is involved in a catabolic pathway for D-apiose) [Actinobacillus succinogenes, Phocaeicola vulgatus]
Subunits: heterodimer [Actinobacillus succinogenes, Phocaeicola vulgatus]
Names used: aptAB [Actinobacillus succinogenes, Phocaeicola vulgatus]